Complex: RCC1-TUBB2A complex
Species: Homo sapiens
Database: CORUM
Description: RCC1 (regulator of chromosome condensation), a beta propeller chromatin-bound protein, is the guanine nucleotide exchange factor (GEF) for the nuclear GTP binding protein RAN (PMID: 11336674). It is highly expressed and correlated with poor prognosis in soft-tissue sarcomas (STS). Functional studies showed that RCC1 knockdown significantly inhibited the cell cycle transition, proliferation and migration of STS cells in vitro, and the growth of STS xenografts in mice (PMID: 38561375). TUBB2A, one of the the major constituent of microtubules, was found to be associated with chromatin-accessible regions (PMID: 29603380) and to interact with RCC1 (PMID: 26496610).
Functions: beta-tubulin binding; regulation of chromosome condensation
Disease: De novo mutations in the beta-tubulin gene TUBB2A cause simplified gyral patterning and infantile-onset epilepsy (PMID: 24702957). RCC1 was found to be associated with soft-tissue sarcomas (PMID: 38561375).
Cell line: HeLa cells
Purification: mass spectrometry studies of complexes; western blot; fluorescence microscopy
Reference: PMID 26496610

Subunits (2):
- RCC1 (regulator of chromosome condensation 1): Regulator of chromosome condensation
- TUBB2A (tubulin beta 2A class IIa): Tubulin beta-2A chain
